Hopx (MGI:MGI:1916782)
GO-CAM causal activity model. Organism: Mus musculus.

Annotated activities:
- Hopx has histone deacetylase regulator activity [genetic interaction: PMID 12975471]
- Hopx acts causally upstream of or within lung alveolus development (results in development of lung alveolus) [mutant phenotype: PMID 16510470]
- Hopx acts causally upstream of or within negative regulation of transcription by RNA polymerase II (input Sftpb) [genetic interaction: PMID 17409236]
- Hopx acts causally upstream of or within regulation of protein binding [direct assay: PMID 20833366]
- Hopx acts causally upstream of or within heart development (results in development of heart) [mutant phenotype: PMID 12297045]
- Hopx acts causally upstream of or within trophectodermal cell differentiation [sequence orthology: GO_REF:0000008]
- Hopx acts causally upstream of or within negative regulation of transcription by RNA polymerase II (input Sftpa1) [genetic interaction: PMID 17409236]
- Hopx acts causally upstream of or within regulation of heart contraction [mutant phenotype: PMID 15790958]
- Hopx acts causally upstream of or within positive regulation of skeletal muscle tissue regeneration [mutant phenotype: PMID 17192267]
- Hopx acts causally upstream of or within heart development (results in development of left ventricle cardiac muscle) [mutant phenotype: PMID 12297046]
- Hopx acts causally upstream of or within negative regulation of transcription by RNA polymerase II [direct assay: PMID 12297045]
- Hopx acts causally upstream of or within trophectodermal cell differentiation (occurs in placenta; results in acquisition of features of trophoblast cell) [mutant phenotype: PMID 17576768]
- Hopx acts causally upstream of or within trophectodermal cell differentiation (occurs in extraembryonic component; results in acquisition of features of trophoblast cell) [mutant phenotype: PMID 17576768]
- Hopx acts causally upstream of or within negative regulation of transcription by RNA polymerase II (input Sftpc) [genetic interaction: PMID 17409236]
- Hopx acts causally upstream of or within negative regulation of cell differentiation [sequence orthology: GO_REF:0000008]
- Hopx acts causally upstream of or within positive regulation of striated muscle cell differentiation [mutant phenotype: PMID 17192267]
- Hopx acts causally upstream of or within heart development (results in development of right ventricle cardiac muscle) [mutant phenotype: PMID 12297046]
- Hopx has protein binding [physical interaction: PMID 12297046]
- Hopx has protein binding; input Hdac2 [physical interaction: PMID 12975471]
Other statements:
- Hopx (located in nucleus) [direct assay: PMID 12297045]